MNXR95130: Alpha 1,4-N-acetylglucosaminyltransferase, Golgi apparatus

Reaction: UDP (MNXM1102128) + GlcNAc-alpha-1,4-Core 1 (MNXM18091) = T antigen (core 1) (MNXM1104113) + UDP-N-acetyl-alpha-D-glucosamine (MNXM1104529)
Not balanced or not checked.
Compounds:
- UDP (MNXM1102128; chebi:58223), C9H11N2O12P2, charge -3, SMILES O=C1C=CN([C@@H]2O[C@H](COP(=O)([O-])OP(=O)([O-])[O-])[C@@H](O)[C@H]2O)C(=O)N1
- GlcNAc-alpha-1,4-Core 1 (MNXM18091; biggM:gncore1)
- T antigen (core 1) (MNXM1104113; biggM:T_antigen), C14H24NO10*, charge 0, SMILES [*]C1O[C@H](CO)[C@H](O)[C@H](O[C@@H]2O[C@H](CO)[C@H](O)[C@H](O)[C@H]2O)[C@H]1NC(C)=O
- UDP-N-acetyl-alpha-D-glucosamine (MNXM1104529; chebi:57705), C17H25N3O17P2, charge -2, SMILES CC(=O)N[C@H]1[C@@H](OP(=O)([O-])OP(=O)([O-])OC[C@H]2O[C@@H](N3C=CC(=O)NC3=O)[C@H](O)[C@@H]2O)O[C@H](CO)[C@@H](O)[C@@H]1O

The same reaction in each source database:
- BiGG A4GNT1g (Alpha 1,4-N-acetylglucosaminyltransferase, Golgi apparatus): H+ + GlcNAc-alpha-1,4-Core 1 + UDP C9H11N2O12P2 = T antigen (core 1) + UDP-N-acetyl-D-glucosamine
